Left side:
- a cytidine in tRNA: GENERIC:13670; reactive part CMP residue (CHEBI:82748)
- acetyl-CoA [acetyl-CoA(4−)]: CHEBI:57288; formula C23H34N7O17P3S, charge -4; SMILES CC(=O)SCCNC(=O)CCNC(=O)[C@H](O)C(C)(C)COP(=O)([O-])OP(=O)([O-])OC[C@H]1O[C@@H](n2cnc3c(N)ncnc32)[C@H](O)[C@@H]1OP(=O)([O-])[O-]
- ATP [ATP(4−)]: CHEBI:30616; formula C10H12N5O13P3, charge -4; SMILES Nc1ncnc2c1ncn2[C@@H]1O[C@H](COP(=O)([O-])OP(=O)([O-])OP(=O)([O-])[O-])[C@@H](O)[C@H]1O
- H2O [water]: CHEBI:15377; formula H2O, charge 0; SMILES O
Right side:
- an N(4)-acetylcytidine in tRNA: GENERIC:13671; reactive part N(4)-acetylcytidine 5'-phosphate residue (CHEBI:74900)
- ADP [ADP(3−)]: CHEBI:456216; formula C10H12N5O10P2, charge -3; SMILES Nc1ncnc2c1ncn2[C@@H]1O[C@H](COP(=O)([O-])OP(=O)([O-])[O-])[C@@H](O)[C@H]1O
- phosphate [hydrogenphosphate]: CHEBI:43474; formula HO4P, charge -2; SMILES O=P([O-])([O-])O
- CoA [coenzyme A(4−)]: CHEBI:57287; formula C21H32N7O16P3S, charge -4; SMILES CC(C)(COP(=O)([O-])OP(=O)([O-])OC[C@H]1O[C@@H](n2cnc3c(N)ncnc32)[C@H](O)[C@@H]1OP(=O)([O-])[O-])[C@@H](O)C(=O)NCCC(=O)NCCS
- H(+) [hydron]: CHEBI:15378; formula H, charge 1; SMILES [H+]
Reaction SMILES (left to right): *O[C@H]1[C@@H](O)[C@H](N2C=CC(N)=NC2=O)O[C@@H]1COP(*)(=O)[O-].CC(=O)SCCNC(=O)CCNC(=O)[C@H](O)C(C)(C)COP(=O)([O-])OP(=O)([O-])OC[C@H]1O[C@@H](N2C=NC3=C2N=CN=C3N)[C@H](O)[C@@H]1OP(=O)([O-])[O-].NC1=NC=NC2=C1N=CN2[C@@H]1O[C@H](COP(=O)([O-])OP(=O)([O-])OP(=O)([O-])[O-])[C@@H](O)[C@H]1O.[H]O[H]>>*O[C@H]1[C@@H](O)[C@H](N2C=CC(NC(C)=O)=NC2=O)O[C@@H]1COP(*)(=O)[O-].NC1=NC=NC2=C1N=CN2[C@@H]1O[C@H](COP(=O)([O-])OP(=O)([O-])[O-])[C@@H](O)[C@H]1O.O=P([O-])([O-])O.CC(C)(COP(=O)([O-])OP(=O)([O-])OC[C@H]1O[C@@H](N2C=NC3=C2N=CN=C3N)[C@H](O)[C@@H]1OP(=O)([O-])[O-])[C@@H](O)C(=O)NCCC(=O)NCCS.[H+]
Status: approved, chemically balanced.

Enzymes curated in Swiss-Prot (16 proteins, 14 organisms):
- Saccharomyces cerevisiae (strain ATCC 204508 / S288c) (Baker's yeast): KRE33, RNA cytidine acetyltransferase (P53914; experimental; PMID:25653167)
- Thermococcus kodakarensis (strain ATCC BAA-918 / JCM 12380 / KOD1) (Pyrococcus kodakaraensis (strain KOD1)): tmcA, tRNA(Met) cytidine acetyltransferase TmcA (Q5JHC6; experimental; PMID:32555463)
- Achlya ambisexualis (Water mold): RNA cytidine acetyltransferase (P54008; by similarity)
- Arabidopsis thaliana (Mouse-ear cress): At3g57940, RNA cytidine acetyltransferase 2 (Q9M2Q4; by sequence model); At1g10490, RNA cytidine acetyltransferase 1 (Q9XIK4; by sequence model)
- Caenorhabditis elegans: nath-10, RNA cytidine acetyltransferase (O01757; by sequence model)
- Dictyostelium discoideum (Social amoeba): nat10, RNA cytidine acetyltransferase (Q55EJ3; by sequence model)
- Drosophila melanogaster (Fruit fly): l(1)G0020, RNA cytidine acetyltransferase (Q9W3C1; by sequence model)
- Homo sapiens (Human): NAT10, RNA cytidine acetyltransferase (Q9H0A0; by sequence model)
- Mus musculus (Mouse): Nat10, RNA cytidine acetyltransferase (Q8K224; by sequence model)
- Pyrococcus abyssi (strain GE5 / Orsay): tmcA, tRNA(Met) cytidine acetyltransferase TmcA (Q9UZ78; by sequence model)
- Pyrococcus furiosus (strain ATCC 43587 / DSM 3638 / JCM 8422 / Vc1): tmcA, tRNA(Met) cytidine acetyltransferase TmcA (Q8U3G4; curator inference; PMID:32555463)
- Saccharolobus solfataricus (strain ATCC 35092 / DSM 1617 / JCM 11322 / P2) (Sulfolobus solfataricus): tmcA2, tRNA(Met) cytidine acetyltransferase TmcA 2 (Q97U12; curator inference; PMID:32555463); tmcA1, tRNA(Met) cytidine acetyltransferase TmcA 1 (Q980C5; curator inference; PMID:32555463)
- Schizosaccharomyces pombe (strain 972 / ATCC 24843) (Fission yeast): nat10, RNA cytidine acetyltransferase (P87115; by sequence model)
- Thermococcus sp. (strain AM4): tmcA, tRNA(Met) cytidine acetyltransferase TmcA (B7R4L8; curator inference; PMID:32555463)

Literature: PMID:25653167

These participants make up RHEA:53876: a cytidine in tRNA + acetyl-CoA + ATP + H2O = an N(4)-acetylcytidine in tRNA + ADP + phosphate + CoA + H(+)
Gene Ontology function: GO:0051392 tRNA cytidine N4-acetyltransferase activity
Specific form of: a cytidine in RNA + acetyl-CoA + ATP + H2O = an N(4)-acetylcytidine in RNA + ADP + phosphate + CoA + H(+) (RHEA:82211)
General form of 1 reaction(s):
- cytidine(34) in elongator tRNA(Met) + acetyl-CoA + ATP + H2O = N(4)-acetylcytidine(34) in elongator tRNA(Met) + ADP + phosphate + CoA + H(+) (RHEA:43788)
